dihydropteroate synthase (Dihydropteroate synthase, folP, UniProt P0AC13)

Organism: Escherichia coli K-12
Cofactors: Magnesium
EC: 2.5.1.15
Copies in the complex: 2

Function:
Involved in dihydropteroate synthase activity. DHPS catalyzes the formation of the immediate precursor of folic acid. It is implicated in resistance to sulfonamide.

Reactions catalysed:
(2-amino-4-hydroxy-7,8-dihydropteridin-6-yl)methyl diphosphate + p-Aminobenzoic acid => Pyrophosphate + 7,8-Dihydropteroic acid